UDP-N-acetyl-alpha-D-glucosamine biosynthesis in Paenarthrobacter aurescens (strain TC1)

Class: Nucleotide-sugar biosynthesis

Sub-pathway: N-acetyl-alpha-D-glucosamine 1-phosphate from alpha-D-glucosamine 6-phosphate (route II)
Step 2 of 2: Bifunctional protein GlmU, gene glmU (AAur_1343), UniProt A1R4G1, EC 2.7.7.23, 2.3.1.157
  alpha-D-glucosamine 1-phosphate + acetyl-CoA = N-acetyl-alpha-D-glucosamine 1-phosphate + CoA + H(+) [RHEA:13725]
  N-acetyl-alpha-D-glucosamine 1-phosphate + UTP + H(+) = UDP-N-acetyl-alpha-D-glucosamine + diphosphate [RHEA:13509]
  Cofactors: Mg(2+)
  Location: Cytoplasm
  Evidence for the pathway: by sequence model

Sub-pathway: UDP-N-acetyl-alpha-D-glucosamine from N-acetyl-alpha-D-glucosamine 1-phosphate
Step 1 of 1: Bifunctional protein GlmU, gene glmU (AAur_1343), UniProt A1R4G1, EC 2.7.7.23, 2.3.1.157
  alpha-D-glucosamine 1-phosphate + acetyl-CoA = N-acetyl-alpha-D-glucosamine 1-phosphate + CoA + H(+) [RHEA:13725]
  N-acetyl-alpha-D-glucosamine 1-phosphate + UTP + H(+) = UDP-N-acetyl-alpha-D-glucosamine + diphosphate [RHEA:13509]
  Cofactors: Mg(2+)
  Location: Cytoplasm
  Function: Catalyzes the last two sequential reactions in the de novo biosynthetic pathway for UDP-N-acetylglucosamine (UDP-GlcNAc). The C-terminal domain catalyzes the transfer of acetyl group from acetyl coenzyme A to glucosamine-1-phosphate (GlcN-1-P) to produce N-acetylglucosamine-1-phosphate (GlcNAc-1-P), which is converted into UDP-GlcNAc by the transfer of uridine 5-monophosphate (from uridine 5-triphosphate), a reaction catalyzed by the N-terminal domain.
  Evidence for the pathway: by sequence model
